# Palmoplantar keratoderma, Bothnian type
KEGG disease H02266
Category: Congenital malformation

Palmoplantar keratoderma, Bothnian type (PPKB) is one of the non-epidermolytic palmoplantar keratoderma. PPKB was initially reported to be prevalent in the north of Sweden, along the Gulf of Bothnia. The clinical characteristics of PPKB include diffuse, homogeneous, and even palmoplantar hyperkeratosis with swollen stratum corneum, which distinctively exhibits a whitish spongy appearance upon exposure to water. PPKB is the autosomal-dominant disorder caused by mutations in the aquaporin 5 gene, AQP5.

Genes:
- AQP5 (aquaporin 5)

Parent group:
- Non-epidermolytic palmoplantar keratoderma
- Palmoplantar keratoderma

Classification:
- Human diseases in ICD-11 classification > 14 Diseases of the skin > Genetic or developmental disorders affecting the skin > EC20  Genetic disorders of keratinisation

Cross-references:
- ICD-11: EC20.30
- MeSH: C536173
- OMIM: 600231

References:
- Blaydon DC et al. Mutations in AQP5, encoding a water-channel protein, cause autosomal-dominant diffuse nonepidermolytic palmoplantar keratoderma. Am J Hum Genet 93:330-5 (2013) doi:10.1016/j.ajhg.2013.06.008
- Cao X et al. Mutation in AQP5, encoding aquaporin 5, causes palmoplantar keratoderma Bothnia type. J Invest Dermatol 134:284-287 (2014) doi:10.1038/jid.2013.302
